(9S,13S)-1a,1b-dinor-10,11-dihydro-12-oxo-15-phytoenoyl-CoA(4-) (Homo sapiens): relations recorded in HumanCyc
The pairs below are inferred automatically from reactions and complexes. Any citations are for those, not for the pair itself.

(9S,13S)-1a,1b-dinor-10,11-dihydro-12-oxo-15-phytoenoyl-CoA(4-) is used to produce coenzyme A(4-).
(9S,13S)-1a,1b-dinor-10,11-dihydro-12-oxo-15-phytoenoyl-CoA(4-) reacts with acetyl-CoA(4-).